Nitrogen metabolism in Chlamydomonas reinhardtii
Subsystem of Chang2011_MetabolicNetworkReconstruction_ChlamydomonasReinhardtii (BioModels MODEL1106200000), a genome-scale metabolic model of Chlamydomonas reinhardtii. It holds 22 reactions and 27 genes.

reaction | equation | compartment | EC | gene rule | PMID
asparagine synthase (glutamine-hydrolysing) | L-Aspartate + ATP + L-Glutamine + H2O => AMP + L-Asparagine + L-Glutamate + H+ + Diphosphate | cytosol | - | CRv4_Au5.s1.g1056.t1 or CRv4_Au5.s7.g13855.t1 | -
asparaginase | L-Asparagine + H+ + H2O => L-Aspartate + Ammonium | glyoxysome | 3.5.1.1, 3.5.1.38, 3.5.5.4 | CRv4_Au5.s13.g4589.t1 or CRv4_Au5.s8.g15168.t1 | -
glutamate---ammonia ligase, mitochondria | ATP + L-Glutamate + Ammonium => ADP + L-Glutamine + H+ + Phosphate | mitochondria | 6.3.1.2 | - | -
acetamidase | acetamide + H2O => Acetate + H+ + Ammonium | cytosol | - | CRv4_Au5.s2.g8866.t1 or CRv4_Au5.s18.g7992.t1 | -
carbamoyl-phosphate synthase (ammonia) | 2 ATP + CO2 + H2O + Ammonium => 2 ADP + Carbamoyl phosphate + 3 H+ + Phosphate | chloroplast | 6.3.4.16 | CRv4_Au5.s28.g10053.t1 | -
formamidase | Formamide + H2O => Formate + H+ + Ammonium | cytosol | 3.5.1.49 | CRv4_Au5.s16.g6887.t1 | -
glycine synthase | CO2 + 5,10-Methylenetetrahydrofolate + NADH + Ammonium => Glycine + NAD+ + 5,6,7,8-Tetrahydrofolate | mitochondria | - | (CRv4_Au5.s10.g816.t1 and CRv4_Au5.s12.g4121.t1) or (CRv4_Au5.s10.g816.t1 and CRv4_Au5.s3.g11019.t1) | -
nitrite reductase (NO-forming) | Ferrocytochrome c + 2 H+ + Nitrite => Ferricytochrome c + H2O + Nitric oxide | chloroplast | - | (CRv4_Au5.s8.g14676.t1 and CRv4_Au5.s16.g6082.t1) or (CRv4_Au5.s8.g14676.t1 and CRv4_Au5.s16.g6473.t1) | -
Ammonia:ferredoxin oxidoreductase | 6 Reduced ferredoxin + Nitrite => 6 Oxidized ferredoxin + 4 H+ + 2 H2O + Ammonium | chloroplast | 1.7.7.1 | (CRv4_Au5.s9.g15689.t1 and CRv4_Au5.s16.g6229.t1) or (CRv4_Au5.s9.g15689.t1 and CRv4_Au5.s17.g7064.t1) or (CRv4_Au5.s9.g15689.t1 and CRv4_Au5.s3.g10824.t1) or (CRv4_Au5.s9.g15689.t1 and CRv4_Au5.s6.g13523.t1) or (CRv4_Au5.s9.g15689.t1 and CRv4_Au5.s7.g14133.t1) | -
nitric oxide, NADH2:oxygen oxidoreductase | NADH + 2 Nitric oxide + 2 O2 => H+ + NAD+ + 2 Nitrate | cytosol | 1.14.12.17 | CRv4_Au5.s1.g981.t1 | -
nitrate reductase (NADH) | H+ + NADH + Nitrate => H2O + NAD+ + Nitrite | cytosol | 1.7.1.1, 1.7.1.2 | CRv4_Au5.s9.g15693.t1 | -
nitric oxide, NADPH2:oxygen oxidoreductase | NADPH + 2 Nitric oxide + 2 O2 => H+ + NADP+ + 2 Nitrate | cytosol | 1.14.12.17 | CRv4_Au5.s1.g981.t1 | -
urea carboxylase, mitochondria | ATP + Bicarbonate + Urea => ADP + Allophanate + 2 H+ + Phosphate | mitochondria | 6.3.4.6 | CRv4_Au5.s8.g14666.t1 | -
histidase | L-Histidine => Ammonium + Urocanate | cytosol | - | CRv4_Au5.s2.g9642.t1 | -
urocanase | H2O + Urocanate => 4-Imidazolone-5-propanoate + H+ | cytosol | 4.2.1.49 | - | -
4-oxoglutaramate generation (non-enzymatic) | 4-Imidazolone-5-propanoate + H+ + 3 H2O + 2 NAD+ => 4-oxoglutaramate + Formate + 2 NADH + Ammonium | cytosol | - | - | -
Hydrolysis (non-enzymatic) | 4-oxoglutaramate + H2O => 2-Oxoglutarate + Ammonium | cytosol | - | - | -
glutamate---ammonia ligase, chloroplast | ATP + L-Glutamate + Ammonium => ADP + L-Glutamine + H+ + Phosphate | chloroplast | 6.3.1.2 | CRv4_Au5.s12.g3676.t1 or CRv4_Au5.s12.g3677.t1 | -
glutamate synthase (NADH) | 2-Oxoglutarate + L-Glutamine + H+ + NADH => 2 L-Glutamate + NAD+ | chloroplast | 1.4.1.14 | CRv4_Au5.s13.g4905.t1 | -
glutamate dehydrogenase | L-Glutamate + H2O + NAD+ => 2-Oxoglutarate + H+ + NADH + Ammonium | chloroplast | 1.4.1.2, 1.4.1.3, 1.4.1.4 | - | -
glutamate synthase (NADPH) | 2-Oxoglutarate + L-Glutamine + H+ + NADPH => 2 L-Glutamate + NADP+ | chloroplast | - | CRv4_Au5.s13.g4905.t1 | -
glutamate dehydrogenase [NAD(P)+] | L-Glutamate + H2O + NADP+ => 2-Oxoglutarate + H+ + NADPH + Ammonium | chloroplast | - | - | -

Genes: CRv4_Au5.s1.g1056.t1, CRv4_Au5.s7.g13855.t1, CRv4_Au5.s13.g4589.t1, CRv4_Au5.s8.g15168.t1, CRv4_Au5.s12.g3676.t1, CRv4_Au5.s12.g3677.t1, CRv4_Au5.s13.g4905.t1, CRv4_Au5.s2.g8866.t1, CRv4_Au5.s18.g7992.t1, CRv4_Au5.s28.g10053.t1, CRv4_Au5.s16.g6887.t1, CRv4_Au5.s10.g816.t1, CRv4_Au5.s12.g4121.t1, CRv4_Au5.s3.g11019.t1, CRv4_Au5.s9.g15693.t1, CRv4_Au5.s8.g14676.t1, CRv4_Au5.s16.g6082.t1, CRv4_Au5.s16.g6473.t1, CRv4_Au5.s9.g15689.t1, CRv4_Au5.s16.g6229.t1, CRv4_Au5.s17.g7064.t1, CRv4_Au5.s3.g10824.t1, CRv4_Au5.s6.g13523.t1, CRv4_Au5.s7.g14133.t1, CRv4_Au5.s1.g981.t1, CRv4_Au5.s8.g14666.t1, CRv4_Au5.s2.g9642.t1